SynGO synapse annotation of Cacng7
GO-CAM causal activity model. Organism: Mus musculus.
Rationale: Figure 5a: CACNG7 KD granule cells show a decrease in synaptic channel conductance (to 8.9 ± 0.6 pS, n = 9, P = 0.0093) as compared to WT. Figure 4: CACNG7 KD does not affect synaptic localisation of AMPA receptors. Although γ-7 is not essential for synaptic localization of AMPA receptors, the reduction in single-channel conductance suggests that after knockdown of γ-7, the postsynaptic AMPARs may be either TARPless or composed of subunits (such as homomeric GluA2) that give rise to low-conductance channels.. Experimental description: "ONLINE METHODS Mice. Individual male and female C57BL/6 (WT) and stargazer (stg/stg) mice (postnatal day (P) 4-7) were used to prepare dissociated cultures of cerebellar granule cells." "After γ-7 knockdown in WT granule cells, we still detected mEPSCs (Fig. 5a), ... " "These results are in accord with observations from knockout mice showing that the relative expression of TARPs γ-2 and γ-7 influences AMPAR subunit composition" "For knockdown of TARP γ-7, cells were transfected with a mixture of four shRNA expression constructs against γ-7 (GeneCopoeia, MSH037278-mU6; 2 μg per coverslip). The target sequences used were mouse γ-7 (accession code NM_133189.3), 54 (5'-CTGCGGCCTGCTCCTTGTG-3'), 176 (5'-GGAGAGTCTGCTTCTTTGC-3'), 374 (5'-CTCAGAGGACCATTCTTGC-3') and 500 (5'-CTGAGCAGTACTTTCACTA-3')"

Annotated activities:
1. activity of Cacng7 [PMID 23872597]
   part of: obsolete regulation of postsynaptic neurotransmitter receptor activity (occurs in cerebellum) [PMID 23872597]

Gene products: Cacng7